7-dehydroporiferasterol biosynthesis

10 reactions in ModelSEED biochemistry, ordered through shared intermediates.

1. (S)-2,3-Epoxysqualene mutase (cyclizing, cycloartenol-forming) (rxn02291): Squalene 2,3-oxide <=> Cycloartenol. EC 5.4.99.8
2. R07481 (rxn07312): S-Adenosyl-homocysteine + H+ + 24-Methylenecycloartanol => S-Adenosyl-L-methionine + Cycloartenol. EC 2.1.1.41
3. R07482 (rxn07313): 24-Methylenecycloartanol <=> Cycloeucalenol. EC 1.14.13.72
4. Cycloeucalenol lyase (cyclopropane-decyclizing) (rxn02677): Cycloeucalenol <=> Obtusifoliol. EC 5.5.1.9
5. unnamed reaction (rxn45120): Obtusifoliol <=> 4alpha,14alpha-dimethyl-porifersta-8,25(27)-dienol
6. unnamed reaction (rxn41853): 4alpha,14alpha-dimethyl-porifersta-8,25(27)-dienol <=> porifersta-8,25(27)-dienol
7. unnamed reaction (rxn42561): porifersta-8,25(27)-dienol <=> porifersta-7,25(27)-dienol. dG'0 1.6 +/- 2.1 kcal/mol (dGPredictor)
8. unnamed reaction (rxn45397): NADPH + H+ + porifersta-7,25(27)-dienol => NADP + 22-dihydrochondrillasterol. dG'0 -15.4 +/- 0.4 kcal/mol (eQuilibrator)
9. unnamed reaction (rxn48301): O2 + 2 H+ + 2 FERROCYTOCHROME-B5 + 22-dihydrochondrillasterol <=> 2 H2O + 2 FERRICYTOCHROME-B5 + 24S-ethylcholesta-5,7-dien-3beta-ol
10. unnamed reaction (rxn40879): NADPH + H+ + (22E,24R)-24-ethylcholesta-5,7,22-trien-3-beta-ol => NADP + 24S-ethylcholesta-5,7-dien-3beta-ol. dG'0 -15.5 +/- 0.4 kcal/mol (eQuilibrator)

Classes: Sterol Biosynthesis; Fatty Acid and Lipid Biosynthesis